EC 6.3.4.23: formate-phosphoribosylaminoimidazolecarboxamide ligase (BRENDA)
Reaction: ATP + formate + 5-amino-1-(5-phospho-D-ribosyl)imidazole-4-carboxamide = ADP + phosphate + 5-formamido-1-(5-phospho-D-ribosyl)imidazole-4-carboxamide
Class: Ligases > Forming carbon-nitrogen bonds > Other carbon-nitrogen ligases
Synonyms: 5-formaminoimidazole-4-carboxamide ribonucleotide synthetase, 5-formaminoimidazole-4-carboxamide-1-beta-D-ribofuranosyl 5'-monophosphate synthetase, PurP
BRENDA pathways: purine metabolism
KEGG pathways: Biosynthesis of secondary metabolites; Purine metabolism
MetaCyc pathways: inosine-5'-phosphate biosynthesis III

Protein:
- purP (Q57600); Methanocaldococcus jannaschii [Zhang 2008, Ownby 2005]

Natural substrates and products:
- ATP + formate + 5-amino-1-(5-phospho-D-ribosyl)imidazole-4-carboxamide -> ADP + phosphate + 5-formamido-1-(5-phospho-D-ribosyl)imidazole-4-carboxamide (catalyses a step in the synthesis of purine nucleotides); Methanocaldococcus jannaschii [Ownby 2005]

Substrates and products:
- phosphonoacetaldehyde (20 mM) is not an inhibitor or substrate for the reaction; Methanocaldococcus jannaschii [Ownby 2005]
- ATP + formate + 5-amino-1-(5-phospho-D-ribosyl)imidazole-4-carboxamide -> ADP + phosphate + 5-formamido-1-(5-phospho-D-ribosyl)imidazole-4-carboxamide (no other nucleotide, when substituted for ATP, can function as a substrate); Methanocaldococcus jannaschii [Ownby 2005]
- formylphosphate + 5-amino-1-(5-phospho-D-ribosyl)imidazole-4-carboxamide -> 5-formamido-1-(5-phospho-D-ribosyl)imidazole-4-carboxamide + ?; Methanocaldococcus jannaschii [Ownby 2005]

Metals and ions:
- Mg2+ (Mg2+ is the best divalent metal in supporting the reaction, with Mn2+ being 87% as active as Mg2+); Methanocaldococcus jannaschii [Ownby 2005]
- Mn2+ (Mg2+ is the best divalent metal in supporting the reaction, with Mn2+ being 87% as active as Mg2+); Methanocaldococcus jannaschii [Ownby 2005]

Inhibitors (-):
- phosphonoacetaldehyde (20 mM) is not an inhibitor or substrate for the reaction; Methanocaldococcus jannaschii [Ownby 2005]
- 5-formamido-1-(5-phospho-D-ribosyl)imidazole-4-carboxamide; Methanocaldococcus jannaschii [Ownby 2005]
- ADP; Methanocaldococcus jannaschii [Ownby 2005]

Specific activity:
- 1.9 µmol/min/mg (pH 7.3, 70°C); Methanocaldococcus jannaschii [Ownby 2005]

pH optimum:
- 6.3; Methanocaldococcus jannaschii [Ownby 2005]
- 7.3 (assay at); Methanocaldococcus jannaschii [Ownby 2005]

pH range:
- 5-8 (pH 5.0: about 60% of maximal activity, pH 8.0: about 35% of maximal activity); Methanocaldococcus jannaschii [Ownby 2005]

Temperature optimum:
- 70 °C (assay at); Methanocaldococcus jannaschii [Ownby 2005]

Thermal stability:
- 100 °C (the enzyme maintains 100% of activity when heated for 15 min at temperatures up to 100°C, but it loses all activity when heated above 100°C for 15 min); Methanocaldococcus jannaschii [Ownby 2005]

Crystal structure:
- hanging drop vapor diffusion method at 18°C, X-ray crystal structures of FAICAR synthetase complexed with various ligands, including the tertiary substrate complex and product complex; Methanocaldococcus jannaschii [Zhang 2008]

Cloning:
- expression in Escherichia coli; Methanocaldococcus jannaschii [Ownby 2005]
- overexpression in Escherichia coli; Methanocaldococcus jannaschii [Zhang 2008]

Names used:
- 5-formaminoimidazole-4-carboxamide ribonucleotide synthetase; Methanocaldococcus jannaschii [Ownby 2005]
- 5-formaminoimidazole-4-carboxamide-1-beta-D-ribofuranosyl 5'-monophosphate synthetase; Methanocaldococcus jannaschii [Ownby 2005]
- PurP; Methanocaldococcus jannaschii [Zhang 2008, Ownby 2005]

References:
[Zhang 2008] Zhang, Y.; White, R.H.; Ealick, S.E. Crystal structure and function of 5-formaminoimidazole-4-carboxamide ribonucleotide synthetase from Methanocaldococcus jannaschii (2008), Biochemistry, 47, 205-217.
[Ownby 2005] Ownby, K., Xu, H. and White, R.H. A Methanocaldococcus jannaschii archaeal signature gene encodes for a 5-formaminoimidazole-4-carboxamide-1-beta-D-ribofuranosyl 5'-monophosphate synthetase. A new enzyme in purine biosynthesis (2005), J. Biol. Chem., 280, 10881-10887.